Organism: Homo sapiens

Ligands in cell-cell communication lists:
GIP (Gastric inhibitory polypeptide): listed by Baccin 2019 (via LIANA), CellPhoneDB (via LIANA), CellTalkDB, Cellinker (via LIANA), EMBRACE (via LIANA), LIANA consensus, LRdb, NicheNet v2, OmniPath ligrecextra, Ramilowski 2015, connectomeDB2020, iTALK; secreted ligand; literature supported; PMID 15655705
CCL11 (Eotaxin): listed by CellPhoneDB (via LIANA), CellPhoneDB v5, CellTalkDB, Cellinker (via LIANA), LIANA consensus, NicheNet v2, Qiao 2014; Signaling by Chemokines; ligand-receptor; PMID 24218476, 9660793
CCL22 (C-C motif chemokine 22): listed by CellPhoneDB (via LIANA), CellPhoneDB v5, CellTalkDB, Cellinker (via LIANA), LIANA consensus, NicheNet v2, Qiao 2014; Signaling by Chemokines; ligand-receptor; PMID 24218476
CXCL10 (C-X-C motif chemokine 10): listed by CellPhoneDB (via LIANA), CellPhoneDB v5, CellTalkDB, Cellinker (via LIANA), LIANA consensus, NicheNet v2, Qiao 2014; Signaling by Chemokines; ligand-receptor; PMID 24218476
CXCL11 (C-X-C motif chemokine 11): listed by CellPhoneDB (via LIANA), CellPhoneDB v5, CellTalkDB, Cellinker (via LIANA), LIANA consensus, NicheNet v2, Qiao 2014; Signaling by Chemokines; ligand-receptor; PMID 24218476
CXCL12 (Stromal cell-derived factor 1): listed by CellPhoneDB (via LIANA), CellPhoneDB v5, CellTalkDB, Cellinker (via LIANA), LIANA consensus, NicheNet v2, Qiao 2014; Signaling by Chemokines; ligand-receptor; PMID 24218476, 30759373
CXCL2 (C-X-C motif chemokine 2): listed by CellPhoneDB (via LIANA), CellPhoneDB v5, CellTalkDB, Cellinker (via LIANA), LIANA consensus, NicheNet v2, Qiao 2014; Signaling by Chemokines; ligand-receptor; PMID 24218476
CXCL9 (C-X-C motif chemokine 9): listed by CellPhoneDB (via LIANA), CellPhoneDB v5, CellTalkDB, Cellinker (via LIANA), LIANA consensus, NicheNet v2, Qiao 2014; Signaling by Chemokines; ligand-receptor; PMID 24218476
ADCYAP1 (Pituitary adenylate cyclase-activating polypeptide): listed by CellPhoneDB (via LIANA), CellTalkDB, Cellinker (via LIANA), LIANA consensus, OmniPath ligrecextra; PMID 29451201, 16406202, 21314817
GCG (Pro-glucagon): listed by CellPhoneDB (via LIANA), CellTalkDB, Cellinker (via LIANA), LIANA consensus, NicheNet v2; PMID 16517403
NPPB (Natriuretic peptides B): listed by CellPhoneDB (via LIANA), CellTalkDB, Cellinker (via LIANA), LIANA consensus, NicheNet v2; PMID 16254193
PYY (Peptide YY): listed by CellPhoneDB (via LIANA), CellTalkDB, Cellinker (via LIANA), LIANA consensus, NicheNet v2; PMID 30759373
ADA (Adenosine deaminase): listed by CellTalkDB, ConnectomeDB2025, LIANA consensus, LRdb; inferred from the human pair; PMID 15213224, 21738897
VIP (VIP peptides): listed by CellPhoneDB (via LIANA), CellTalkDB, Cellinker (via LIANA), LIANA consensus; PMID 26919392
CCL5 (C-C motif chemokine 5): listed by Cellinker (via LIANA), ConnectomeDB2025, LIANA consensus; PMID 9516414
FN1 (Fibronectin): listed by CellTalkDB, ConnectomeDB2025, LIANA consensus; inferred from the human pair; PMID 12716896
GHRH (Somatoliberin): listed by Cellinker (via LIANA), LIANA consensus, NicheNet v2
NPY (Pro-neuropeptide Y): listed by CellTalkDB, Cellinker (via LIANA), LIANA consensus; PMID 30759373
PAM (Peptidyl-glycine alpha-amidating monooxygenase): listed by Cellinker (via LIANA), LIANA consensus, NicheNet v2
PTPRC (Receptor-type tyrosine-protein phosphatase C): listed by Cellinker (via LIANA), NicheNet v2
TAC1 (Protachykinin-1): listed by Cellinker (via LIANA), LIANA consensus
CARD11 (Caspase recruitment domain-containing protein 11): listed by Cellinker (via LIANA)
CAV1 (Caveolin-1): listed by Cellinker (via LIANA)
CXCR4 (C-X-C chemokine receptor type 4): listed by Cellinker (via LIANA)
FAP (Prolyl endopeptidase FAP): listed by NicheNet v2
GPC3 (Glypican-3): listed by NicheNet v2
IGF2R (Cation-independent mannose-6-phosphate receptor): listed by Cellinker (via LIANA)

Receptor: DPP4
Protein name: Dipeptidyl peptidase 4